iSSON_1240: Pyruvate Metabolism
Organism: Shigella sonnei Ss046
10 reactions and 19 genes.

- Acetate + ATP ⇌ Acetyl phosphate + ADP in the cytosol. Acetate kinase (EC 2.7.2.15, 2.7.2.1), encoded by tdcD or ackA or purT. Rhea 11354, 11355; KEGG R00315; MetaNetX MNXR95269.
- Acetyl-CoA + Phosphate ⇌ Acetyl phosphate + Coenzyme A in the cytosol. Phosphotransacetylase (EC 2.3.1.8), encoded by pta or eutI. Rhea 19521, 19523; KEGG R00230; MetaNetX MNXR103319.
- Acetate + ATP + Coenzyme A → Acetyl-CoA + AMP + Diphosphate in the cytosol. Acetyl-CoA synthetase (EC 6.2.1.1), encoded by acs. Rhea 23179, 23178; KEGG R00235; MetaNetX MNXR95413.
- Acetaldehyde + Coenzyme A + Nicotinamide adenine dinucleotide ⇌ Acetyl-CoA + H+ + Nicotinamide adenine dinucleotide - reduced in the cytosol. Acetaldehyde dehydrogenase (acetylating) (EC 1.2.1.10), encoded by mhpF or adhE. Rhea 23290, 23291; KEGG R00228; MetaNetX MNXR95210.
- Coenzyme A + 2 Flavodoxin semi oxidized + Pyruvate ⇌ Acetyl-CoA + CO2 + 2 Flavodoxin reduced + H+ in the cytosol. Pyruvate synthase, encoded by (fldA and ydbK) or (fldB and ydbK). MetaNetX MNXR103064.
- Ethanol + Nicotinamide adenine dinucleotide ⇌ Acetaldehyde + H+ + Nicotinamide adenine dinucleotide - reduced in the cytosol. Alcohol dehydrogenase (ethanol) (EC 1.1.1.71, 1.1.1.1), encoded by adhE or adhC. Rhea 25292, 25290; KEGG R00754; MetaNetX MNXR95725.
- D-Lactate + Nicotinamide adenine dinucleotide ⇌ H+ + Nicotinamide adenine dinucleotide - reduced + Pyruvate in the cytosol. D-lactate dehydrogenase (EC 1.1.1.28), encoded by dld or ldhA. Rhea 16370, 16371; KEGG R00704; MetaNetX MNXR101037.
- Coenzyme A + Pyruvate → Acetyl-CoA + Formate in the cytosol. Pyruvate formate lyase (EC 2.3.1.54), encoded by (pflA and pflB) or (pflA and tdcE) or ((pflA and pflB) and yfiD). Rhea 11847, 11845; KEGG R00212; MetaNetX MNXR102514.
- Coenzyme A + Flavodoxin (oxidized) - obsolete + H+ + Pyruvate → Acetyl-CoA + CO2 + Flavodoxin (reduced) - obsolete in the cytosol. Pyruvate flavodoxin oxidoreductase (EC 1.2.7.-, 1.2.7.1), encoded by (fldA and ydbK) or (fldB and ydbK). KEGG R10866; MetaNetX MNXR102515.
- H+ + Oxaloacetate → CO2 + Pyruvate in the cytosol. Oxaloacetate decarboxylase (EC 4.1.1.3, 1.1.1.38, 1.1.1.40), encoded by eda. Rhea 15641, 15642; KEGG R00217; MetaNetX MNXR102097.